Kdm6b (KDM1 lysine (K)-specific demethylase 6B)
Mus musculus, TRRUST v2

Content: regulatory links found by sentence-based text mining and checked by hand

Targets, direction not stated (1):
- Eomes (eomesodermin): PMID 23584530
